PuuR regulon
Thermotoga sp. RQ2, RegPrecise 3

Biological process: Spermidine biosynthesis
Effector: Putrescine
Regulator family: XRE
Regulator locus tag: TRQ2_0273
Regulog: PuuR - Thermotogales
Regulator type: Transcription factor
Size: 3 genes in 1 operons
Method: comparative genomics reconstruction; positions are relative to the first gene's start codon

Regulated operons:
- puuR-speD-speE. Sites: ATGTCTGTGATACTGAACAA at -58 (score 4.8); TTGTCAACTATAGTGGACAA at -36 (score 6.8). Genes: puuR (TRQ2_0273): Predicted transcriptional regulator of spermidine biosynthesis, Xre family; speD (TRQ2_0274): S-adenosylmethionine decarboxylase proenzyme (EC 4.1.1.50), prokaryotic class 1B; speE (TRQ2_0275): Spermidine synthase (EC 2.5.1.16).
